A KEGG ortholog group

Pathways
Viral genome structure (map03230)
Viral life cycle - HIV-1 (map03250)
Virion - Human immunodeficiency virus (map03260)
Viral protein interaction with cytokine and cytokine receptor (map04061)
Human immunodeficiency virus 1 infection (map05170)

Functional classification
KEGG Orthology (KO) > Brite Hierarchies > Protein families: signaling and cellular processes > Glycosaminoglycan binding proteins
KEGG Orthology (KO) > Brite Hierarchies > Viral protein families > Viral proteins
Glycosaminoglycan binding proteins > Heparan sulfate / Heparin > Microbial pathogens
Viral proteins > ssRNA-RT viruses > Human immunodeficiency virus
Virus entry [br03220.html] > Viral entry protein - human receptor protein interactions
Viral network perturbations [br03223.html] > Cytokine-cytokine receptor interaction

The ortholog described above: HIV envelope glycoprotein gp120
KEGG ortholog K24266
Symbol: gp120

References
Harouse JM et al. Human immunodeficiency virus type 1 infection of SK-N-MC cells: domains of gp120 involved in entry into a CD4-negative, galactosyl ceramide/3' sulfo-galactosyl ceramide-positive cell line. J Virol 69:7383-90 (1995) PMID:7494242
